MNXR177764: RXN0-747.c

Reaction: 2 H(+) (MNXM1) + ADP (MNXM40333) + Reduced-NrdH-Proteins (MNXM738117) = Oxidized-NrdH-Proteins (MNXM733041) + dADP (MNXM735047) + H2O (WATER)
Mass and charge balanced.
Compounds:
- H(+) (MNXM1; mnx:PROTON), H, charge 1, SMILES [H+]
- ADP (MNXM40333; chebi:456216), C10H12N5O10P2, charge -3, SMILES NC1=NC=NC2=C1N=CN2[C@@H]1O[C@H](COP(=O)([O-])OP(=O)([O-])[O-])[C@@H](O)[C@H]1O
- Reduced-NrdH-Proteins (MNXM738117; seedM:cpd28071), C10H14N5O4S2*4, charge -1, SMILES [*]NC(=O)C(C[S-])NC(=O)C([*])NC(=O)C([*])NC(=O)C(C[S-])[NH2+][*]
- Oxidized-NrdH-Proteins (MNXM733041; seedM:cpd27745), C10H14N5O4S2*4, charge 1, SMILES [*]NC(=O)C1CSSCC([NH2+][*])C(=O)NC([*])C(=O)NC([*])C(=O)N1
- dADP (MNXM735047; chebi:57667), C10H12N5O9P2, charge -3, SMILES NC1=NC=NC2=C1N=CN2[C@H]1C[C@H](O)[C@@H](COP(=O)([O-])OP(=O)([O-])[O-])O1
- H2O (WATER; mnx:WATER), H2O, charge 0, SMILES [H]O[H]
EC numbers: 1.17.4.-; 1.17.4.1 (ribonucleoside-diphosphate reductase)

The same reaction in each source database:
- ModelSEED rxn26475 (RXN0-747.c): ADP + Reduced-NrdH-Proteins = H2O + dADP + Oxidized-NrdH-Proteins
- ModelSEED rxn33081 (RXN0-747; rxn1442_v): ADP + Reduced-NrdH-Proteins = H2O + dADP + Oxidized-NrdH-Proteins
- ModelSEED rxn33084 (RXN0-747; rxn1442_p): ADP + Reduced-NrdH-Proteins = H2O + dADP + Oxidized-NrdH-Proteins
- ModelSEED rxn33088 (RXN0-747; rxn1442_m): ADP + Reduced-NrdH-Proteins = H2O + dADP + Oxidized-NrdH-Proteins
